Organism: Pseudomonas aeruginosa PAO1
Location: Cytoplasmic
General function: oxidation-reduction process
Specific function: iron-sulfur cluster binding, heme binding, oxidoreductase activity

Protein: probable oxidoreductase (PA2906)